# ERMAP
Type: protein
Organism: Homo sapiens
Identifier: Q96PL5
Protein name: Erythroid membrane-associated protein

Curated causal relations that act on it:
- IRX1 (Iroquois-class homeodomain protein IRX-1) increases the expression of ERMAP by transcriptional regulation (indirect).
  Evidence (PMID 20440264; Homo sapiens, SGC-7901 cell): We identified a number of target genes by global microarray analysis after IRX1 transfection combined with real-time PCR and chromatin immunoprecipitation assay.  Upregulation of PTGS2, ANPEP, KDR, UGT8, INHBA, ERMAP, RALGPS1 and SPON1 was confirmed.